One subsystem of iJN746, a genome-scale metabolic model of Pseudomonas putida KT2440: 4 reactions and 7 genes.

reaction | equation | compartment | EC | gene rule | PMID
D-Amino acid dehydrogenase | D-Alanine + Flavin adenine dinucleotide oxidized + H2O -> Flavin adenine dinucleotide reduced + Ammonium + Pyruvate | cytosol | 1.4.99.1 | dadA-1 [PP_4434] or dadA-2 [PP_5270] | -
Glycine cleavage system, cytosol | CO2 + 5,10-Methylenetetrahydrofolate + Nicotinamide adenine dinucleotide - reduced + Ammonium -> Glycine + Nicotinamide adenine dinucleotide + 5,6,7,8-Tetrahydrofolate | cytosol | 1.4.4.2, 1.8.1.4, 2.1.2.10 | gcvT-1 [PP_0986] or gcvT [PP_5194] | -
Carboxylic acid dissociation | CO2 + H2O <-> Carbonic acid | cytosol | - | cynT [PP_0100] | -
Nitrite Reductase (NADH) | 5 H+ + 3 Nicotinamide adenine dinucleotide - reduced + Nitrite -> 2 H2O + 3 Nicotinamide adenine dinucleotide + Ammonium | cytosol | 1.7.1.4, 1.7.1.15 | nirB [PP_1705] and nirD [PP_1706] | -

Subsystem: Nitrogen Metabolism